The Cytochrome c:Urate Oxidoreductase (PuuD) Family (TC 9.B.43)
============================================================

Transporter Classification Database family. Class 9: Incompletely Characterized Transport Systems; subclass 9.B: Putative transport proteins. 4 transport systems.

9.B.43.1.1  Cytochrome c:Urate oxidase of 420 aas and 8 TMSs and a C-terminal soluble DUF4214 domain of about 100 aas (Doniselli et al. 2015).
Example: Urate oxidase of Agrobacterium fabrum (Agrobacterium tumefaciens)
Substrates: electron
Protein: puuD (A9CI11) - Uncharacterized protein - Agrobacterium fabrum (strain C58 / ATCC 33970) - 7 TMS

9.B.43.1.2  Urate hydroxylase PuuD with 8 TMSs
Example: UP of Lysobacter antibioticus
Protein: WP_031370192 - WP_031370192.1 urate hydroxylase PuuD - Lysobacter antibioticus - 7 TMS

9.B.43.2.1  Uncharacterized protein of 233 aas and 6 TMSs.
Example: UP of Methyloglobulus morosus
Protein: V5C7X7 - Uncharacterized protein - Methyloglobulus morosus KoM1 - 6 TMS

9.B.43.2.2  Uncharacterized protein of 196 aas and 5 TMSs
Example: UP of Mariprofundus ferrooxydans
Protein: Q0EZ69 - Uncharacterized protein - Mariprofundus ferrooxydans PV-1 - 5 TMS